Srd5a1 (MGI:MGI:98400)
GO-CAM causal activity model. Organism: Mus musculus.

Annotated activities:
- Srd5a1 has 3-oxo-5-alpha-steroid 4-dehydrogenase activity [mutant phenotype: PMID 15249131]
- Srd5a1 acts causally upstream of or within androgen biosynthetic process [mutant phenotype: PMID 15249131]